Protein and metabolite changes of the amino acids metabolism in S
Deciphering the Metabolic Pathway Difference Between Saccharopolyspora pogona and Saccharopolyspora spinosa by Comparative Proteomics and Metabonomics. Jie Rang, et al. Front Microbiol. 2020;11:396. PMC7093602, F6

Protein and metabolite changes of the amino acids metabolism in S. pogona and S. spinosa. The protein changes are from iTraq-labeled identification results. The proteins identified are indicated in purple. The proteins indicated in triangle pattern (red or blue) represent significant differences in S. pogona. The metabolite changes are from metabolomic analysis results. The metabolites indicated in arrow (red or blue) represent significant differences in S. pogona. The multistep reaction is indicated in consecutive arrows. P, phosphate.
